Text mining of the figure suggests these Drosophila melanogaster genes: mv, adp, pi, na, ci, Irk1, Irk2, NKCC, Hk, Wnk, fray

Caption: (A) The Malpighian tubule main segment secretes a KCl-rich fluid into the lumen (urine). Transepithelial cation transport in the Drosophila Malpighian tubule occurs through the principal cell, whereas transepithelial chloride transport occurs through the neighboring stellate cells. The apical vacuolar H+-ATPase drives fluid secretion (), and generates a lumen-positive transepithelial potential difference (). This drives exchange of protons for cations (K+ or Na+, primarily K+ in Drosophila renal tubules). Chloride secretion is also driven by the lumen-positive charge. The fly NKCC, Ncc69, is required for normal transepithelial K+ flux. Na+ entering through the NKCC is recycled by the basolateral Na+/K+-ATPase (). Cl may also be recycled through Cl− channels, or through basolateral Cl−/HCO3− exchangers (not shown) (; ). The inwardly rectifying potassium channels Irk1 and Irk2 are also required for normal transepithelial K+ flux (). (B) The WNK-SPAK/OSR1 (=Fray in flies) pathway regulates transepithelial K+ flux in the Drosophila renal tubule principal cell. Hypotonic bathing medium stimulates transepithelial K+ flux in a WNK/Fray/NKCC-dependent manner.
Paper: WNK kinases in development and disease. Aylin R. Rodan, et al. Curr Top Dev Biol. 2017;123:1-47. PMC5329892, Figure 4
Pathway figure: WNK kinases in development and disease
